CCM2: pathway-derived functional interactions
Reactome functional interaction network. Organism: Homo sapiens.

- CCM2 acts on [activation] MAPK11, MAPK14.
- CCM2 is functionally linked, without direction, to [same complex, shared input] MAP2K3, RAC1.
- CCM2 is functionally linked, without direction, to [same complex] MAP3K3.